Selenocysteinyl-tRNA(Sec) biosynthesis in Parvibaculum lavamentivorans (strain DS-1 / DSM 13023 / NCIMB 13966)

Class: Aminoacyl-tRNA biosynthesis

Sub-pathway: L-seryl-tRNA(Sec) from L-serine and tRNA(Sec)
Step 1 of 1: Serine--tRNA ligase, gene serS (Plav_3030), UniProt A7HXK4, EC 6.1.1.11
  tRNA(Ser) + L-serine + ATP = L-seryl-tRNA(Ser) + AMP + diphosphate + H(+) [RHEA:12292]
  tRNA(Sec) + L-serine + ATP = L-seryl-tRNA(Sec) + AMP + diphosphate + H(+) [RHEA:42580]
  Location: Cytoplasm
  Function: Catalyzes the attachment of serine to tRNA(Ser). Is also able to aminoacylate tRNA(Sec) with serine, to form the misacylated tRNA L-seryl-tRNA(Sec), which will be further converted into selenocysteinyl-tRNA(Sec).
  Evidence for the pathway: by sequence model
